CRABP2 (cellular retinoic acid binding protein 2)
Homo sapiens, TRRUST v2

Content: regulatory links found by sentence-based text mining and checked by hand

Activated targets (1):
- RARA (retinoic acid receptor alpha): PMID 16166294
